Ether lipid biosynthesis in Caenorhabditis elegans

Class: Glycerolipid metabolism

Member: Alkyldihydroxyacetonephosphate synthase, gene ads-1, UniProt O45218, EC 2.5.1.26
  a long chain fatty alcohol + a 1-acylglycerone 3-phosphate = a 1-O-alkylglycerone 3-phosphate + a long-chain fatty acid + H(+) [RHEA:36171]
  Cofactors: FAD
  Location: Peroxisome
